Organism: Pyrobaculum neutrophilum (strain DSM 2338 / JCM 9278 / NBRC 100436 / V24Sta) (Thermoproteus neutrophilus)

Sub-pathway: L-isoleucine from 2-oxobutanoate
Step 2 of 4: Ketol-acid reductoisomerase (NADP(+)), gene ilvC (Tneu_1541), UniProt B1Y9N6, EC 1.1.1.86
  (2R)-2,3-dihydroxy-3-methylbutanoate + NADP(+) = (2S)-2-acetolactate + NADPH + H(+) [RHEA:22068]
  (2R,3R)-2,3-dihydroxy-3-methylpentanoate + NADP(+) = (S)-2-ethyl-2-hydroxy-3-oxobutanoate + NADPH + H(+) [RHEA:13493]
  Cofactors: Mg(2+)
  Evidence for the pathway: by sequence model
Step 3 of 4: Dihydroxy-acid dehydratase, gene ilvD (Tneu_1925), UniProt B1YBN8, EC 4.2.1.9
  (2R)-2,3-dihydroxy-3-methylbutanoate => 3-methyl-2-oxobutanoate + H2O [RHEA:24809]
  (2R,3R)-2,3-dihydroxy-3-methylpentanoate => (S)-3-methyl-2-oxopentanoate + H2O [RHEA:27694]
  Cofactors: [2Fe-2S] cluster, Mg(2+)
  Evidence for the pathway: by sequence model

Pathway: L-isoleucine biosynthesis (amino-acid biosynthesis) in Pyrobaculum neutrophilum (strain DSM 2338 / JCM 9278 / NBRC 100436 / V24Sta) (Thermoproteus neutrophilus).
